Organism: Homo sapiens

Regulation collected from pathway and interaction resources:
- AR (Androgen receptor) regulates transcription of [this gene product] [HTRIdb; PMID 20610535]
- E2F4 (Transcription factor E2F4) regulates transcription of [this gene product] [HTRIdb; PMID 17531812]
- FOXP3 (Forkhead box protein P3) regulates transcription of [this gene product] [HTRIdb; PMID 20554955]
- Binding partners, no direction known: C14orf119 [HuRI, IntAct; PMID 32296183]; CTC1 [DIP, HINT, IntAct; PMID 22763445, 19854130, 32499435, 33961781, 35578024, 35830881, 37215005]; LDLRAP1 [HINT, HuRI, IntAct; PMID 25910212, 33961781, 25416956, 32296183]; POT1 [DIP, HINT; PMID 22763445, 37215005]; TEN1 [HINT, HuRI, IntAct; PMID 19854130, 22763445, 23826127, 32499435, 33961781, 35578024, 35830881, 37215005, 32296183]; TPP1 [DIP, HINT; PMID 22763445, 25172512]; TUBGCP4 [HPRD, SPIKE; PMID 16189514]

Intercellular roles and location: intracellular

Target: STN1
Identifier: Q9H668
Protein name: CST complex subunit STN1